# Mu-conotoxin TsIIIA (UniProt H2BKS9, HMDBP14628)

Organism: Conus tessulatus
Specific function: Mu-conotoxins block voltage-gated sodium channels (Nav). This toxin specifically inhibits mammalian Nav1.8/SCN10A sodium currents (IC(50)=2.11 uM) without inducing a shift in the current-voltage relationship of this channel (PubMed:32758497). In vivo, shows potent analgesic activity in a mice hotplate analgesic assay (PubMed:28219625). In addition, this toxin has better analgesic effects than Ziconotide, an analgesic drug (PubMed:28219625).
Domains: Conotoxin (PF02950)

## Associated metabolites
Ziconotide

## Gene Ontology
Biological process: pathogenesis
Cellular component: extracellular region
Molecular function: toxin activity; ion channel inhibitor activity

## References
PMID 24080356, PMID 28219625, PMID 32758497